One subsystem of iEKO11_1354, a genome-scale metabolic model of Escherichia coli KO11FL: 3 reactions and 3 genes.

reaction | equation | compartment | EC | gene rule | PMID
Piperideine dehydrogenase | 2 H2O + NAD+ + Piperideine -> 5-Aminopentanoate + H+ + NADH | cytosol | 1.5.1 | EKO11_0594 | -
Glutarate-semialdehyde:NAD+ oxidoreductase | H2O + NAD+ + 5-Oxopentanoate <-> Glutarate + 2 H+ + NADH | cytosol | 1.2.1.20 | EKO11_1110 | -
Glutaryl-CoA synthetase | ATP + CoA + Glutarate -> ADP + Glutaryl-CoA mitochondria + Phosphate | cytosol | 6.2.1.6 | EKO11_3151 | -

Genes: EKO11_0594, EKO11_1110, EKO11_3151

Subsystem: Lysine Metabolism